Pathway figure: SIRT1 protects against emphysema via FOXO3-mediated reduction of premature senescence in mice
Paper: SIRT1 protects against emphysema via FOXO3-mediated reduction of premature senescence in mice. Hongwei Yao, et al. J Clin Invest. 2012 Jun 1;122(6):2032-2045. PMC3366403, F11

Caption: Lung level of SIRT1 is reduced in response to CS or oxidative/carbonyl stress, which leads to acetylation and degradation of FOXO3 and culminates in stress-induced premature senescence. The senescence of lung cells is a contributing factor to airspace enlargement and emphysema. NF-κB is also acetylated and activated in response to CS exposure as a result of SIRT1 reduction. However, inhibition of NF-κB–dependent lung inflammation does not prevent the progression of airspace enlargement. SIRT1 activation by overexpression and pharmacological means protects the lungs against cellular senescence and emphysematous changes.
